A KEGG ortholog group

[Reactions catalysed]
  Toluene + Oxygen + NADH + H+ <=> o-Cresol + NAD+ + H2O (R03560)
  o-Cresol + Oxygen + NADH + H+ <=> 2,3-Dihydroxytoluene + NAD+ + H2O (R03608)
  Benzene + Oxygen + NADH + H+ <=> Phenol + NAD+ + H2O (R10042)
  Phenol + Oxygen + NADH + H+ <=> Catechol + NAD+ + H2O (R10043)

[Pathways]
  Chlorocyclohexane and chlorobenzene degradation (map00361)
  Benzoate degradation (map00362)
  Toluene degradation (map00623)
  Metabolic pathways (map01100)
  Microbial metabolism in diverse environments (map01120)
  Degradation of aromatic compounds (map01220)

[Modules]
  Benzene degradation, benzene => catechol (M00548)

[Functional classification]
  Enzymes > 1. Oxidoreductases > 1.14  Acting on paired donors, with incorporation or reduction of molecular oxygen > 1.14.13  With NADH or NADPH as one donor, and incorporation of one atom of oxygen into the other donor > 1.14.13.243  toluene 2-monooxygenase
  Enzymes > 1. Oxidoreductases > 1.14  Acting on paired donors, with incorporation or reduction of molecular oxygen > 1.14.13  With NADH or NADPH as one donor, and incorporation of one atom of oxygen into the other donor > 1.14.13.244  phenol 2-monooxygenase (NADH)

Name of this ortholog: phenol/toluene 2-monooxygenase (NADH) P4/A4
KEGG ortholog K16245
Symbol: dmpO, poxE, tomA4
EC: 1.14.13.244, 1.14.13.243

[References]
  Nordlund I et al. Complete nucleotide sequence and polypeptide analysis of multicomponent phenol hydroxylase from Pseudomonas sp. strain CF600. J Bacteriol 172:6826-33 (1990) PMID:2254258
  Canada KA et al. Directed evolution of toluene ortho-monooxygenase for enhanced 1-naphthol synthesis and chlorinated ethene degradation. J Bacteriol 184:344-9 (2002) doi:10.1128/jb.184.2.344-349.2002
